Pathway figure: Schematic of signaling pathway leading cell–cell contact to inhibition or stimulation of proliferation
Paper: E-cadherin engagement stimulates proliferation via Rac1. Wendy F. Liu, et al. J Cell Biol. 2006 May 8;173(3):431-441. PMC2063843, F8
Candidate Homo sapiens genes, from OCR of the figure and alias matching: CDH1, FZR1, CTNND1, IGSF1, NOP2, RASA1, TRPA1, BRD8, NSUN5, RAC1, RNASE1

Caption: Schematic of signaling pathway leading cell–cell contact to inhibition or stimulation of proliferation. Cell–cell contact stimulates proliferation through activation of Rac1 that depends on E-cadherin engagement and p120. Inhibition of proliferation by cell–cell contact results from a crowding-dependent, cadherin-independent decrease in cell–ECM spreading.
